Nucleotide Salvage Pathway in an organism that the file does not name
Subsystem of OptFlux repository model iAK692, a genome-scale metabolic model of an organism that the file does not name. It holds 44 reactions and 35 genes.

- adenosine + phosphate <-> D-ribose-1-phosphate + adenine in the cytosol. SP0290 (EC 2.4.2.1), encoded by SPLC1_S420300 or SPLC1_S171110 or SPLC1_S101380 or SPLC1_S205280 or SPLC1_S270060.
- phosphate + guanosine <-> D-ribose-1-phosphate + guanine in the cytosol. SP0291 (EC 2.4.2.1), encoded by SPLC1_S420300 or SPLC1_S171110 or SPLC1_S101380 or SPLC1_S205280 or SPLC1_S270060.
- 5-phosphoribosyl 1-pyrophosphate + guanine -> diphosphate + GMP in the cytosol. SP0292 (EC 2.4.2.7), encoded by SPLC1_S031590.
- GMP + ATP <-> GDP + ADP + H+ in the cytosol. SP0321 (EC 2.7.4.8), encoded by SPLC1_S410470.
- H2O + guanine + H+ -> NH4+ + xanthine in the cytosol. SP0324 (EC 3.5.4.3), encoded by SPLC1_S370630.
- 5-phosphoribosyl 1-pyrophosphate + adenine -> AMP + diphosphate in the cytosol. SP0289 (EC 2.4.2.7), encoded by SPLC1_S031590.
- GDP + ATP <-> GTP + ADP + H+ in the cytosol. SP0294 (EC 2.7.4.6), encoded by SPLC1_S200300.
- UDP + ATP <-> UTP + ADP + H+ in the cytosol. SP0295 (EC 2.7.4.6), encoded by SPLC1_S200300.
- UTP + reduced ferredoxin -> dUTP + oxidized ferredoxin + H2O in the cytosol. SP0333, encoded by SPLC1_S490020.
- H2O + dUTP -> diphosphate + dUMP + H+ in the cytosol. SP0293 (EC 3.6.1.23), encoded by SPLC1_S101750.
- ATP + dUMP <-> ADP + dUDP in the cytosol. SP0306 (EC 2.7.4.14), encoded by SPLC1_S520340.
- dUDP + ATP <-> dUTP + ADP + H+ in the cytosol. SP0299 (EC 2.7.4.6), encoded by SPLC1_S200300.
- 5,10-methylene-THF + dUMP <-> dTMP + 7,8-dihydrofolate in the cytosol. SP0308 (EC 2.1.1.45), encoded by SPLC1_S101740.
- ATP + dTMP <-> ADP + dTDP + H+ in the cytosol. SP0309 (EC 2.7.4.9), encoded by SPLC1_S501010.
- dTDP + ATP <-> dTTP + ADP + H+ in the cytosol. SP0297 (EC 2.7.4.6), encoded by SPLC1_S200300.
- ATP + CMP <-> ADP + CDP + H+ in the cytosol. SP0303 (EC 2.7.4.14), encoded by SPLC1_S510680.
- CDP + ATP <-> CTP + ADP + H+ in the cytosol. SP0296 (EC 2.7.4.6), encoded by SPLC1_S200300.
- CTP + reduced ferredoxin -> dCTP + oxidized ferredoxin + H2O in the cytosol. SP0330, encoded by SPLC1_S490020.
- dCDP + ATP <-> dCTP + ADP + H+ in the cytosol. SP0300 (EC 2.7.4.6), encoded by SPLC1_S200300.
- dCTP + H2O + H+ -> dUTP + NH4+ in the cytosol. SP0329, encoded by unknown gene.
- CDP + reduced thioredoxin -> dCDP + oxidized thioredoxin + H2O in the cytosol. SP0313 (EC 1.17.4.1), encoded by SPLC1_S360240 and SPLC1_S360250 and SPLC1_S360260 and SPLC1_S360270 and SPLC1_S360280.
- ATP + dCMP <-> ADP + dCDP + H+ in the cytosol. SP0304 (EC 2.7.4.14), encoded by SPLC1_S510680.
- H2O + adenosine + H+ -> NH4+ + inosine in the cytosol. SP0307 (EC 3.5.4.4), encoded by SPLC1_S010660.
- ATP + dAMP <-> ADP + dADP + H+ in the cytosol. SP0311 (EC 2.7.4.11), encoded by SPLC1_S060190.
- dADP + ATP <-> dATP + ADP + H+ in the cytosol. SP0301 (EC 2.7.4.6), encoded by SPLC1_S200300.
- ADP + reduced thioredoxin -> dADP + oxidized thioredoxin + H2O in the cytosol. SP0312 (EC 1.17.4.1), encoded by SPLC1_S360240 and SPLC1_S360250 and SPLC1_S360260 and SPLC1_S360270 and SPLC1_S360280.
- GDP + reduced thioredoxin -> dGDP + oxidized thioredoxin + H2O in the cytosol. SP0314 (EC 1.17.4.1), encoded by SPLC1_S360240 and SPLC1_S360250 and SPLC1_S360260 and SPLC1_S360270 and SPLC1_S360280.
- dGDP + ATP <-> dGTP + ADP + H+ in the cytosol. SP0298 (EC 2.7.4.6), encoded by SPLC1_S200300.
- ATP + dGMP <-> ADP + dGDP in the cytosol. SP0322 (EC 2.7.4.8), encoded by SPLC1_S410470.
- UDP + reduced thioredoxin -> dUDP + oxidized thioredoxin + H2O in the cytosol. SP0315 (EC 1.17.4.1), encoded by SPLC1_S360240 and SPLC1_S360250 and SPLC1_S360260 and SPLC1_S360270 and SPLC1_S360280.
- AMP + GTP <-> ADP + GDP in the cytosol. SP0316, encoded by SPLC1_S060190. Closed in the default model.
- AMP + ATP <-> 2 ADP + H+ in the cytosol. SP0318 (EC 2.7.4.3), encoded by SPLC1_S060190.
- adenosine + ATP -> ADP + AMP + H+ in the cytosol. SP0319 (EC 2.7.1.20), encoded by SPLC1_S060190.
- uridine + ATP -> UMP + ADP + H+ in the cytosol. SP0320 (EC 2.7.1.48), encoded by SPLC1_S201290.
- ATP + UMP <-> ADP + UDP + H+ in the cytosol. SP0305 (EC 2.7.4.14), encoded by SPLC1_S520340 or SPLC1_S510680.
- ATP + nicotinate-mononucleotide + H+ <-> diphosphate + deamino-NAD+ in the cytosol. SP0323 (EC 2.7.7.18), encoded by SPLC1_S541070.
- ATP -> cAMP + diphosphate + H+ in the cytosol. SP0325 (EC 4.6.1.1), encoded by SPLC1_S540560 or SPLC1_S530380 or SPLC1_S101160 or SPLC1_S082790 or SPLC1_S203980 or SPLC1_S203980 or SPLC1_S320150 or SPLC1_S543480.
- GTP -> cGMP + diphosphate in the cytosol. SP0326 (EC 4.6.1.1), encoded by SPLC1_S540560 or SPLC1_S530380 or SPLC1_S101160 or SPLC1_S082790 or SPLC1_S203980 or SPLC1_S203980 or SPLC1_S320150 or SPLC1_S543480.
- cytosine + H+ + H2O -> uracil + NH4+ in the cytosol. SP0328 (EC 3.5.4.1), encoded by SPLC1_S030460 or SPLC1_S203950.
- 5-phosphoribosyl 1-pyrophosphate + uracil -> diphosphate + UMP in the cytosol. SP0327 (EC 2.4.2.9), encoded by SPLC1_S220390 or SPLC1_S030620.
- ATP + reduced ferredoxin -> dATP + oxidized ferredoxin + H2O in the cytosol. SP0331, encoded by SPLC1_S490020.
- GTP + reduced ferredoxin -> dGTP + oxidized ferredoxin + H2O in the cytosol. SP0332, encoded by SPLC1_S490020.
- ITP + ADP + H+ -> IDP + ATP in the cytosol. SP0302 (EC 2.7.4.6), encoded by SPLC1_S200300.
- ADP + IDP -> AMP + ITP in the cytosol. SP0317, encoded by SPLC1_S200300.